Protoporphyrin-IX biosynthesis in Stenotrophomonas maltophilia (strain K279a)

Class: Porphyrin-containing compound metabolism

Sub-pathway: 5-aminolevulinate from L-glutamyl-tRNA(Glu)
Step 1 of 2: Glutamyl-tRNA reductase, gene hemA (Smlt0871), UniProt B2FQ15, EC 1.2.1.70
  (S)-4-amino-5-oxopentanoate + tRNA(Glu) + NADP(+) = L-glutamyl-tRNA(Glu) + NADPH + H(+) [RHEA:12344]
  Function: Catalyzes the NADPH-dependent reduction of glutamyl-tRNA(Glu) to glutamate 1-semialdehyde (GSA).
  Evidence for the pathway: by sequence model
Step 2 of 2: Glutamate-1-semialdehyde 2,1-aminomutase, gene hemL (Smlt3873), UniProt B2FT35, EC 5.4.3.8
  (S)-4-amino-5-oxopentanoate = 5-aminolevulinate [RHEA:14265]
  Cofactors: pyridoxal 5'-phosphate
  Location: Cytoplasm
  Evidence for the pathway: by sequence model

Sub-pathway: coproporphyrinogen-III from 5-aminolevulinate
Step 2 of 4: Porphobilinogen deaminase, gene hemC (Smlt4129), UniProt B2FI06, EC 2.5.1.61
  4 porphobilinogen + H2O = hydroxymethylbilane + 4 NH4(+) [RHEA:13185]
  Cofactors: dipyrromethane
  Evidence for the pathway: by sequence model

Sub-pathway: protoporphyrinogen-IX from coproporphyrinogen-III (O2 route)
Step 1 of 1: Oxygen-dependent coproporphyrinogen-III oxidase, gene hemF (Smlt4586), UniProt B2FND0, EC 1.3.3.3
  coproporphyrinogen III + O2 + 2 H(+) = protoporphyrinogen IX + 2 CO2 + 2 H2O [RHEA:18257]
  Cofactors: a divalent metal cation
  Location: Cytoplasm
  Evidence for the pathway: by sequence model
